Caption: Pain processing involves molecular and neural modulation in several areas, including the peripheral nociceptor, the nerve, the dorsal root ganglion, the dorsal horn of the spinal cord, the brain, and the brainstem. The NMDA receptor mainly affects pain modulation in the dorsal horn of the spinal cord. The figure illustrates the possible anatomical sites of the pain signaling pathway
Paper: Ketamine’s Role in Neuroinflammation and Neuroprotection Across Neurological and Psychiatric Disorders: A Narrative Review. Gustavo N. Silva, et al. Pharmaceuticals (Basel). 2025 Sep;18(9). PMC12472294, F2
Pathway figure: Pain processing involves molecular and neural modulation in several areas, including the peripheral nociceptor, the nerve, the dorsal root ganglion, the dorsal horn of the spinal cord, the brain, and the brainstem
